MNXR122389: RXN-8593.c

Reaction: diphosphate + (+)-gamma-bulgarene = (2E,6E)-farnesyl diphosphate
Mass and charge balanced.
Compounds:
- diphosphate (MNXM11; chebi:33019), HO7P2, charge -3, SMILES [H]OP(=O)([O-])OP(=O)([O-])[O-]
- (+)-gamma-bulgarene (MNXM13434; metacycM:CPD-8792), C15H24, charge 0, SMILES C=C1CC[C@@H](C(C)C)[C@H]2C=C(C)CC[C@H]12
- (2E,6E)-farnesyl diphosphate (MNXM1363833; chebi:175763), C15H25O7P2, charge -3, SMILES CC(C)=CCC/C(C)=C/CC/C(C)=C/COP(=O)([O-])OP(=O)([O-])[O-]
EC numbers: 4.2.3; 4.2.3.-

The same reaction in each source database:
- MetaCyc RXN-8593: (2E,6E)-farnesyl diphosphate => (+)-gamma-bulgarene + diphosphate
- ModelSEED rxn25020 (RXN-8593.c): Farnesyldiphosphate = PPi + H+ + (+)-gamma-bulgarene
